Pathway figure: Interactive KEGG diagram for Signaling pathways regulating pluripotency of stem cells
Paper: PaintOmics 3: a web resource for the pathway analysis and visualization of multi-omics data. Rafael Hernández-de-Diego, et al. Nucleic Acids Res. 2018 Jul 2;46(Web Server issue):W503-W509. PMC6030972, F6
Automatic matches of the figure's words to Homo sapiens gene names (unchecked): PSC, GRB2, BAD, TCF3, ELL, E11S, INHBA, IGH, GSK3B, CINN, MAFK, TH, AN, TG, COMT, HRAS

Caption: Interactive KEGG diagram for Signaling pathways regulating pluripotency of stem cells. Data obtained from Cacchiarelli’s multi-omics study
